Ortholog: uncharacterized protein
KEGG ortholog K09150

## Functional classification
* KEGG Orthology (KO) > Not Included in Pathway or Brite > Poorly characterized > Function unknown

## Cross-references
* COG: COG2433
